Organism: Homo sapiens
Source: DisGeNet, disease

Members (45):
ABCB1, ATP7B, AURKA, AXL, BAP1, BCOR, BRAF, BRCA2, CCND1, CDKN1B, CYP1A1, DNM3, EIF4EBP1, ESCO2, FH, FIGNL1, FLCN, GSTT1, HAMP, HLTF, HPGDS, IL2, IL32, KYAT1, MAPK1, MAPK3, MET, NDRG1, NF2, PTEN, PTGS2, RAF1, RANBP1, RASSF5, SDHB, SLC5A5, SOD2, TNFRSF9, TNFSF10, TP53, TPH1, TPT1, TSC2, UBE2T, VHL

Category: Malignant neoplasm of kidney